Candidate Homo sapiens genes, from OCR of the figure and alias matching: PI15, CDKN1B, PCNA, CDC25C, CCNB1, CCNB2, CCND3, CCNE2, CCNA1, GSK3B, CCNB3, CCND2, CCNE1, CCNA2, CCNH, PLK1, CDK4, CDK6, CDK2, CDC6, ABL1, WEE1, RB1, SKP2, RBL1, CDC7, TFDP1

Caption: The results represent mean fold-change in gene expression in response to luteolin treatment relative to EtOH control. D-Chip output was analyzed by GenMAPP to generate the diagram. Significantly (p<0.05) up-regulated genes are in pink and down-regulated genes are in blue. Genes shown in gray were not significantly affected. The fold-change relative to EtOH control is indicated next to each gene in the GenMAPP diagram.
Paper: Regulation of Cell Cycle and RNA Transcription Genes Identified by Microarray Analysis of PC-3 Human Prostate Cancer Cells Treated with Luteolin. Kevin Shoulars, et al. J Steroid Biochem Mol Biol. ;118(1-2):41. PMC2818318, Figure 4
Pathway figure: Regulation of Cell Cycle and RNA Transcription Genes Identified by Microarray Analysis of PC-3 Human Prostate Cancer Cells Treated with Luteolin
